MetaCyc pathway: succinate to cytochrome bd oxidase electron transfer

8 reactions in ModelSEED biochemistry, ordered through shared intermediates.

1. rxn09272 | fumarate reductase complex (i.e. FRD, involved in anaerobic respiration, repressed in aerobic respiration) | Succinate + Ubiquinone-8 => Fumarate + Ubiquinol-8 | EC 1.3.5.1, 1.3.99.1
2. rxn12494 | ubiquinol oxidase | O2 [inside] + 4 H+ [inside] + 2 Ubiquinol-8 [inside] => 2 H2O [inside] + 4 H+ [outside] + 2 Ubiquinone-8 [inside] | EC 1.10.3.-
3. rxn26291 | ubiquinol oxidase | O2 [inside] + 4 H+ [inside] + 2 Ubiquinols [inside] <=> 2 H2O [inside] + 4 H+ [outside] + 2 Ubiquinones [inside] | EC 1.10.3.-, 7.1.1.g
4. rxn27229 | fumarate reductase complex (i.e. FRD, involved in anaerobic respiration, repressed in aerobic respiration) | Succinate + Ubiquinones <=> Fumarate + Ubiquinols | EC 1.3.5.1
5. rxn37452 | ubiquinol oxidase | O2 [inside] + 4 H+ [inside] + 2 ubiquinol(9) [inside] => 2 H2O [inside] + 4 H+ [outside] + 2 Ubiquinone-9 [inside] | EC 1.10.3.-
6. rxn37562 | fumarate reductase complex (i.e. FRD, involved in anaerobic respiration, repressed in aerobic respiration) | Succinate + Ubiquinone-9 => Fumarate + ubiquinol(9) | EC 1.3.5.1
7. rxn37453 | ubiquinol oxidase | O2 [inside] + 4 H+ [inside] + 2 ubiquinol(10) [inside] => 2 H2O [inside] + 4 H+ [outside] + 2 Ubidecarenone [inside] | EC 1.10.3.-
8. rxn37563 | fumarate reductase complex (i.e. FRD, involved in anaerobic respiration, repressed in aerobic respiration) | Succinate + Ubidecarenone => Fumarate + ubiquinol(10) | EC 1.3.5.1

Classes: Aerobic Respiration; Electron Transfer; ; Generation of Precursor Metabolite and Energy